class a rhodopsin lipid gpr18 gpr55 and gpr119
Organism: Homo sapiens
Source: GPCRdb, functional category of intercellular communication
Parent category: receptor

Members (3):
- GPR119, GPR18, GPR55